Koduru2022 - Lactobacillus plantarum JDM1 (BioModels MODEL2210190007): genome-scale metabolic model of Lactiplantibacillus plantarum JDM1
Publication: PMID 36476869, PMID 36476869
GEM reconstruction for Lactobacillus plantarum JDM1

The model has 1197 reactions, 976 metabolites and 833 genes. Metabolites by compartment: cytosol 976.

Subsystems (reactions, genes):
- Transport reactions: 181, 173
- Exchange: 147, 0
- Purine and pyrimidine metabolism: 123, 73
- Vitamin compounds metabolism: 109, 89
- Fatty acid biosynthesis: 69, 21
- Not in pathways: 67, 76
- Alternate carbon metabolism: 65, 73
- Phenylalanine, tyrosine and tryptophan biosynthesis: 33, 33
- Starch and sucrose metabolism: 31, 15
- Terpenoid compounds metabolism: 29, 18
- Cysteine and methionine metabolism: 29, 20
- Glycerophospholipid metabolism: 27, 32
- Aminoacyl-tRNA biosynthesis: 24, 28
- Glycolysis / Gluconeogenesis: 24, 28
- Peptidoglycan biosynthesis: 20, 17
- Pyruvate metabolism: 19, 28
- Lysine biosynthesis: 19, 17
- Alanine, aspartate and glutamate metabolism: 19, 23
- Butanoate metabolism: 15, 17
- Arginine and proline metabolism: 15, 11
- Glycine, serine and threonine metabolism: 14, 13
- Pentose phosphate pathway: 14, 20
- Histidine metabolism: 13, 11
- Heterolactic fermentation: 12, 19
- Valine, leucine and isoleucine degradation: 11, 9
- Other amino acid metabolism: 7, 6
- Polyketide sugar unit biosynthesis: 7, 7
- Propanoate metabolism: 7, 4
- Oxidative phosphorylation: 6, 17
- Lipoteichoic acid biosynthesis: 6, 15
- Citrate cycle: 6, 11
- Wall teichoic acid biosynthesis: 6, 14
- Valine, leucine and isoleucine biosynthesis: 5, 4
- Glutathione metabolism: 5, 7
- Molybdenum cofactor biosynthesis: 4, 7
- Benzoate degradation: 3, 2
- Biomass synthesis: 3, 0
- Glycerophospholipid Metabolism: 1, 1
- #N/A: 1, 1
- Arginine and Proline Metabolism: 1, 1

Biomass reaction biomass equation LPL specific: 1.4 capsular polysaccharide linkage unit, LPL specific + 0.000617 DNA, LPL specific + 0.00013 lipoteichoic acid (n=25, LPL specific) + 1e-05 moldybdopterin guanine dinucleotide + 0.00243 L. plantarum-specific protein composition for biomass version 6.0 + 0.002784 RNA, LPL specific + 0.01378 ribitol teichoic acid (n=25) with glucose substitutions + 27.2 ATP + 1e-05 Biotin + 1.8e-05 Cardiolipin (LPL specific) + 0.0002 Coenzyme A + 27.2 H2O + 0.000164 1-lysyl-phosphatidyl glycerol (LPL specific) + 0.0002 Nicotinamide adenine dinucleotide + 0.1462 peptido_LME + 0.000625 Phospatidylglycerol (LPL specific) + 1e-06 Pyridoxal 5-phosphate + 1e-05 5,6,7,8-Tetrahydrofolate + 1e-05 Thiamine diphosphate + 0.0002 Undecaprenyl diphosphate => 27.2 ADP + 27.2 H+ + 27.2 Phosphate

Biomass reaction protein synthesis_LPL belonging to biomass version 6.0: 0.125 L-Alanyl-tRNA(Ala) + 0.04 L-Arginyl-tRNA(Arg) + 0.06 L-Asparaginyl-tRNA(Asn) + 0.06 L-Aspartyl-tRNA(Asp) + 0.306 ATP + 0.011 L-Cysteinyl-tRNA(Cys) + 0.083 L-Glutaminyl-tRNA(Gln) + 0.023 L-Glutamyl-tRNA(Glu) + 0.084 Glycyl-tRNA(Gly) + 2 GTP + 2.306 H2O + 0.017 L-Histidyl-tRNA(His) + 0.043 L-Isoleucyl-tRNA(Ile) + 0.078 L-Leucyl-tRNA(Leu) + 0.066 L-Lysine-tRNA (Lys) + 0.022 L-Methionyl-tRNA (Met) + 0.034 L-Phenylalanyl-tRNA(Phe) + 0.04 L-Prolyl-tRNA(Pro) + 0.056 L-Seryl-tRNA(Ser) + 0.064 L-Threonyl-tRNA(Thr) + 0.006 L-Tryptophanyl-tRNA(Trp) + 0.028 L-Tyrosyl-tRNA(Tyr) + 0.06 L-Valyl-tRNA(Val) => 0.001 L. plantarum-specific protein composition for biomass version 6.0 + 0.306 ADP + 2 GDP + 2.306 H+ + 2.306 Phosphate + 0.125 tRNA(Ala) + 0.04 tRNA(Arg) + 0.06 tRNA(Asn) + 0.06 tRNA(Asp) + 0.011 tRNA(Cys) + 0.106 tRNA (Glu) + 0.084 tRNA(Gly) + 0.017 tRNA(His) + 0.043 tRNA(Ile) + 0.078 tRNA(Leu) + 0.066 tRNA(Lys) + 0.022 tRNA(Met) + 0.034 tRNA(Phe) + 0.04 tRNA(Pro) + 0.056 tRNA(Ser) + 0.064 tRNA(Thr) + 0.006 tRNA(Trp) + 0.028 tRNA(Tyr) + 0.06 tRNA(Val)